hsa-miR-3149
Homo sapiens, miRTarBase

Content: experimentally tested microRNA to target interactions; genes are those of the organism named

Weak evidence from HITS-CLIP, PMID 19536157 (5):
HNF4G OSBPL10 PLCL1 TNFRSF10B ZBED11

Weak evidence from HITS-CLIP, PMID 23313552 (14):
RUFY2, TRAT1, TACR3, NPR1, LINC00632, GSR, TTC38, ANKRD13A, QNG1, ZNF732, PUM1, ZNF208, CHRNB1, TLCD2

Weak evidence from HITS-CLIP, PMID 23824327 (29):
TMEM192, PRKD2, MBOAT2, TCHP, RHOBTB3, ZNF878, POLA2, EMP2, ZMYM4, RAB10, KCNK6, PTPRJ, RNF150, ICA1L, HDAC4, RABL3, PDLIM5, KREMEN1, CCS, FGF5, SLC2A6, TRIP10, BACE2, TIMM8A, LRRC57,
NFRKB, PPM1F, PAK3, RANGAP1

Weak evidence from HITS-CLIP, PMID 24906430 (1):
UGT2B4

Weak evidence from HITS-CLIP, PMID 27418678 (12):
- LHFPL6 (LHFPL tetraspan subfamily member 6)
- C19orf47 (chromosome 19 open reading frame 47)
- ARID1A (AT-rich interaction domain 1A)
- ARGFX (arginine-fifty homeobox)
- FIGN (fidgetin, microtubule severing factor)
- NEUROD2 (neuronal differentiation 2)
- BRI3BP (BRI3 binding protein)
- GLCCI1 (glucocorticoid induced 1)
- PTPN14 (protein tyrosine phosphatase non-receptor type 14)
- SCAI (suppressor of cancer cell invasion)
- ZNF276 (zinc finger protein 276)
- ZEB1 (zinc finger E-box binding homeobox 1)

Weak evidence from PAR-CLIP, HITS-CLIP, PMID 21572407 (1):
ADH1B

Weak evidence from PAR-CLIP, PMID 20371350 (13):
TNFSF14 USP45 GPR82 PHAX TMEM120B TTLL12 BBS10 CDV3 CLSPN LCLAT1 TMCC1 ZNF107 ZNF195

Weak evidence from PAR-CLIP, PMID 21572407 (10):
- OPCML (opioid binding protein/cell adhesion molecule like)
- GDE1 (glycerophosphodiester phosphodiesterase 1)
- AR (androgen receptor)
- COLEC10 (collectin subfamily member 10)
- NUCKS1 (nuclear casein kinase and cyclin dependent kinase substrate 1)
- ZBTB41 (zinc finger and BTB domain containing 41)
- PDE4C (phosphodiesterase 4C)
- KIAA1143 (KIAA1143)
- ARL13B (ARF like GTPase 13B)
- SPARC (secreted protein acidic and cysteine rich)

Weak evidence from PAR-CLIP, PMID 22012620 (9):
EPB41L1, METTL8, RAB13, RRAD, SKP1, TCN2, TMF1, ZFP14, ZNF326

Weak evidence from PAR-CLIP, PMID 22100165 (3):
TBX18, SNRNP48, C1D

Weak evidence from PAR-CLIP, PMID 22291592 (1):
- PTPRT (protein tyrosine phosphatase receptor type T)

Weak evidence from PAR-CLIP, PMID 23446348 (48):
POT1, ZNF226, KIAA1549, KLHL15, ZNF519, DDX19B, N4BP2L2, LMTK2, PLEKHS1, FBXL13, MANEAL, OTUD6A, ALOX5AP, RAB3B, NWD1, GDPD1, TRIM72, ZNF696, CFAP418, ZNF268, ZNF366, LZIC, NDUFV3, SPCS1, CTSB,
ST13, NTMT1, NOM1, SSBP2, DMXL1, GGCX, NRIP2, FAM161B, LRRC58, KANSL1L, ZNF711, RSL1D1, TIMELESS, NUFIP2, GTPBP10, ADAMTS4, UBXN2B, NUP93, SLC16A10, PGPEP1, THAP8, ZNF609, DIPK2B

Weak evidence from PAR-CLIP, PMID 23592263 (20):
- EIF5 (eukaryotic translation initiation factor 5)
- NDUFC2-KCTD14 (NDUFC2-KCTD14 readthrough)
- MCFD2 (multiple coagulation factor deficiency 2, ER cargo receptor complex subunit)
- MAP2K6 (mitogen-activated protein kinase kinase 6)
- SLFN12L (schlafen family member 12 like)
- GPRIN3 (GPRIN family member 3)
- RAD51 (RAD51 recombinase)
- NAA50 (N-alpha-acetyltransferase 50, NatE catalytic subunit)
- AZIN1 (antizyme inhibitor 1)
- MIER3 (MIER family member 3)
- ZYG11B (zyg-11 family member B, cell cycle regulator)
- ZFX (zinc finger protein X-linked)
- SLC25A16 (solute carrier family 25 member 16)
- SOCS7 (suppressor of cytokine signaling 7)
- GNG5 (G protein subunit gamma 5)
- THAP1 (THAP domain containing 1)
- LINC02872 (long independently transcribed non-coding RNA 2872)
- DNAJC10 (DnaJ heat shock protein family (Hsp40) member C10)
- RNF141 (ring finger protein 141)
- PRKAA1 (protein kinase AMP-activated catalytic subunit alpha 1)

Weak evidence from PAR-CLIP, PMID 23708386 (1):
- DMAC2L (distal membrane arm assembly component 2 like)

Weak evidence from PAR-CLIP, PMID 24398324 (1):
THBS1

Weak evidence from PAR-CLIP, PMID 26701625 (3):
ANP32B, BCL9L, DCUN1D5

Weak evidence from PAR-CLIP, PMID 27292025 (2):
LCOR, UHMK1
